galactarate O-hydroxycinnamoyltransferase
EC 2.3.1.130
Class: Transferases > Acyltransferases > Transferring groups other than aminoacyl groups
Systematic name: feruloyl-CoA:galactarate O-(hydroxycinnamoyl)transferase
Also called: galacturate hydroxycinnamoyltransferase

Reaction:
  feruloyl-CoA + galactarate = CoA + O-feruloylgalactarate

Reactions in KEGG:
  Feruloyl-CoA + D-Galactarate <=> CoA + O-Feruloylgalactarate (R03727)

Substrates:
  feruloyl-CoA; galactarate

Products:
  CoA; O-feruloylgalactarate

Comment:
  Sinapoyl-CoA and 4-coumaroyl-CoA can also act as donors.

History:
  EC 2.3.1.130 created 1990

References:
  Strack D et al. Enzymatic synthesis of hydroxycinnamic acid esters of sugar acids and hydroaromatic acids by protein preparations from rye (Secale cereale) primary leaves. J Plant Physiol 131:61-73 (1987)
